MNXR168722: reaction in the MetaNetX namespace

Reaction: CTP + H(+) + 1,2-di-(9Z-octadecenoyl)-sn-glycero-3-phosphate = diphosphate + 1,2-di-(9Z-octadecenoyl)-sn-glycero-3-cytidine-5'-diphosphate
Mass and charge balanced.
Compounds:
- CTP (MNXM1103718; chebi:37563), C9H12N3O14P3, charge -4, SMILES NC1=NC(=O)N([C@@H]2O[C@H](COP(=O)([O-])OP(=O)([O-])OP(=O)([O-])[O-])[C@@H](O)[C@H]2O)C=C1
- H(+) (MNXM1; mnx:PROTON), H, charge 1, SMILES [H+]
- 1,2-di-(9Z-octadecenoyl)-sn-glycero-3-phosphate (MNXM737147; chebi:74546), C39H71O8P, charge -2, SMILES CCCCCCCC/C=C\CCCCCCCC(=O)OC[C@H](COP(=O)([O-])[O-])OC(=O)CCCCCCC/C=C\CCCCCCCC
- diphosphate (MNXM11; chebi:33019), HO7P2, charge -3, SMILES [H]OP(=O)([O-])OP(=O)([O-])[O-]
- 1,2-di-(9Z-octadecenoyl)-sn-glycero-3-cytidine-5'-diphosphate (MNXM146738; chebi:85356), C48H83N3O15P2, charge -2, SMILES CCCCCCCC/C=C\CCCCCCCC(=O)OC[C@H](COP(=O)([O-])OP(=O)([O-])OC[C@H]1O[C@@H](N2C=CC(N)=NC2=O)[C@H](O)[C@@H]1O)OC(=O)CCCCCCC/C=C\CCCCCCCC

The same reaction in each source database:
- Rhea 45676: 1,2-di-(9Z-octadecenoyl)-sn-glycero-3-phosphate + CTP + H(+) = 1,2-di-(9Z-octadecenoyl)-sn-glycero-3-cytidine-5'-diphosphate + diphosphate
